PRKCSH (Homo sapiens): relations recorded in Comparative Toxicogenomics Database
Gene-to-gene relations here were derived automatically, often by joining two papers through a shared chemical. They need not mean that one gene acts on the other.

PRKCSH has its expression controlled by FGF2 [PMID 37664457].
PRKCSH has its state changed by OGA.
PRKCSH is affected by (-)-epigallocatechin 3-gallate [PMID 22079256, 31195006]; 14-Deoxy-11,12-didehydroandrographolide [PMID 22101062]; 2,2',4,4'-Tetrabromodiphenyl ether [PMID 31675489]; 2,4,6-tribromophenol [PMID 31675489]; 2,4-dibromophenyl 2,4,6-tribromophenyl ether [PMID 31675489]; 3,3',5,5'-tetrabromobisphenol A [PMID 31675489]; 4,4'-sulfonyldiphenol [PMID 34186270]; Aflatoxin B2 alpha [PMID 30157460]; Bisphenol B [PMID 34186270]; Cuprizon [PMID 34122009]; Nicotine [PMID 16949557]; acrolein [PMID 32699268]; aflatoxin B1 [PMID 30157460]; alpha-pinene [PMID 32699268]; asbestos [PMID 17297452]; benzatropine [PMID 34122009]; bisphenol A [PMID 30903817, 31675489, 35999755, 37567409]; bisphenol F [PMID 34186270]; butan-1-ol [PMID 29432896]; cadmium atom [PMID 23369406]; caffeine [PMID 31195006]; copper(II) oxide [PMID 25470785]; decabromodiphenyl ether [PMID 31675489]; dicrotophos [PMID 28302478]; diethylstilbestrol [PMID 14648872, 15766595].
PRKCSH is affected by doxorubicin [PMID 29385562]; enzyme inhibitor [PMID 23301498]; haloperidol [PMID 34122009]; hydralazine [PMID 17183730]; ivermectin [PMID 32959892]; ochratoxin A [PMID 29098329]; ozone [PMID 32699268]; paracetamol [PMID 22230336]; phenobarbital [PMID 35881160]; potassium chromate [PMID 22079256]; ribonucleotide; sodium arsenite [PMID 17879257]; sulindac sulfide [PMID 16184548]; titanium dioxide [PMID 30910687]; valproic acid [PMID 17183730]; volatile organic compound [PMID 32699268].